MNXR136490: rbs_375

Reaction: diphosphate (MNXM11) + L-aspartyl-tRNA(asp) (MNXM18887) + AMP (MNXM728294) = L-aspartate (MNXM1364497) + ATP (MNXM3) + tRNAasp (MNXM90752)
Not balanced or not checked.
Compounds:
- diphosphate (MNXM11; chebi:33019), HO7P2, charge -3, SMILES [H]OP(=O)([O-])OP(=O)([O-])[O-]
- L-aspartyl-tRNA(asp) (MNXM18887; seedM:cpd16183)
- AMP (MNXM728294; chebi:456215), C10H12N5O7P, charge -2, SMILES NC1=NC=NC2=C1N=CN2[C@@H]1O[C@H](COP(=O)([O-])[O-])[C@@H](O)[C@H]1O
- L-aspartate (MNXM1364497; chebi:29991), C4H6NO4, charge -1, SMILES [NH3+][C@@H](CC(=O)[O-])C(=O)[O-]
- ATP (MNXM3; chebi:30616), C10H12N5O13P3, charge -4, SMILES NC1=NC=NC2=C1N=CN2[C@@H]1O[C@H](COP(=O)([O-])OP(=O)([O-])OP(=O)([O-])[O-])[C@@H](O)[C@H]1O
- tRNAasp (MNXM90752; metacycM:ASP-tRNAs), C28H34N11O21P3*, charge -3, SMILES [*]OP(=O)([O-])OC[C@H]1O[C@@H](N2C=CC(N)=NC2=O)[C@H](O)[C@@H]1OP(=O)([O-])OC[C@H]1O[C@@H](N2C=CC(N)=NC2=O)[C@H](O)[C@@H]1OP(=O)([O-])OC[C@H]1O[C@@H](N2C=NC3=C(N)N=CN=C32)[C@H](O)[C@@H]1O

The same reaction in each source database:
- ModelSEED rxn11115 (rbs_375): ATP + L-Aspartate + tRNA(Asp) = PPi + AMP + L-aspartyl-tRNA(asp)
